Mllt1: innate immunity interactions
Curated in InnateDB. Organism: Mus musculus.

Btk physically interacts with Mllt1 (physical interaction). two hybrid, PMID 11007757